β-alanine betaine biosynthesis

Source: MetaCyc pathway diagram

Identifier: PWY-4021

Processes:
1. β-alanine + SAM => N-methyl-β-alanine + H+ + SAH
   catalysed by: β-alanine N-methyltransferase (inhibited by SAH [cytoplasm], propanoate [cytoplasm])
2. SAM + N-methyl-β-alanine => SAH + H+ + N,N-dimethyl-β-alanine
   catalysed by: β-alanine N-methyltransferase (inhibited by SAH [cytoplasm])
3. SAM + N,N-dimethyl-β-alanine => H+ + β-alanine betaine + SAH
   catalysed by: β-alanine N-methyltransferase (inhibited by SAH [cytoplasm])
